Automatic matches of the figure's words to Homo sapiens gene names (unchecked): TG, ME1, MAL, MTOR, IDH1
Automatic matches of the figure's words to Mus musculus gene names (unchecked): Tg, Me1, Mal, Mtor, Idh1

Caption: The liver is an essential organ for controlling many physiological metabolic processes, including the metabolism of glucose, lipids, and amino acids. After a meal, glucose rapidly enters the liver and is sequestered as glycogen. Glucose produces energy via glycolysis and generates NADPH the PPP pathway. Two other major pathways also participate in the generation of NADPH by ME1 and IDH1. In addition, excess glucose stimulates de novo lipogenesis in the liver. During fasting, the liver secretes glucose both by breaking down glycogen (glycogenolysis) and by de novo glucose synthesis (gluconeogenesis). With respect to lipid metabolism, glycolytic products are used to synthesize fatty acids through de novo lipogenesis. The majority of chylomicrons are delivered to the adipose tissue and skeletal muscle, while chylomicron remnants are cleared by the liver. VLDL cholesterol is also assembled in the liver from triglycerides, cholesterol, and apolipoproteins, and used to transport endogenous TG to other peripheral organs. The liver is also the site of deamination, amino acid transamination, and urea synthesis. SLC7A11-mediated cystine uptake is essential for GSH synthesis, which inhibits ferroptosis. As a sensor of amino acids, mTORC1 activation can suppress ferroptosis by increasing GPX4 levels. Finally, altered glucose, lipid, and amino acid metabolism can lead to insulin resistance, NAFLD, and cholestasis. α-KG, α-ketoglutarate; ChREBP, carbohydrate-responsive element-binding protein; GSH, glutathione; IDH1, isocitrate dehydrogenase 1; Mal, malate; (Iso) Cit, (Iso)citrate; ME1, malic enzyme 1; mTOR, mechanistic target of rapamycin; NADPH, nicotinamide adenine dinucleotide phosphate; NAFLD, non-alcoholic fatty liver disease; NEAAs, non-essential amino acids; Oaa, oxaloacetate; OXPHOS, oxidative phosphorylation; PPP, pentose phosphate pathway; Pyr, pyruvate; ROS, reactive oxygen species; SREBP1c, sterol regulatory element-binding transcription factor 1c; TG, triglyceride; VLDL, very low-density lipoprotein.
Paper: The multifaceted role of ferroptosis in liver disease. Junyi Chen, et al. Cell Death Differ. 2022 Mar;29(3):467-480. PMC8901678, F1
Pathway figure: Hepatic glucose, lipids, and amino acid metabolism
